Drug: Bicifadine hydrochloride (USAN)
KEGG drug D03110

[Properties]
* Formula: C12H15N. HCl
* Exact mass: 209.0971
* Mol weight: 209.71

[Efficacy]
* Analgesic

[Cross-references]
* CAS: 66504-75-4
* PubChem: 17397265
* LigandBox: D03110
